RUBIN_LBD37OX-N/WT-N_DN
Arabidopsis thaliana, PlantGSEA

Down-regulated by LBD37OX -N vs. WT -N (Dataset 1 PubmedID:19933203)

Nitrogen (N) and nitrate (NO3每) per se regulate many aspects of plant metabolism, growth, and development. N/NO3每 also suppresses parts of secondary metabolism, including anthocyanin synthesis. Molecular components for this repression are unknown. We report that three N/NO3每-induced members of the LatERAL ORGAN BOUNDARY DOMAIN (LBD) gene family of transcription factors (LBD37, LBD38, and LBD39) act as negative regulators of anthocyanin biosynthesis in Arabidopsis thaliana. Overexpression of each of the three genes in the absence of N/NO3每 strongly suppresses the key regulators of anthocyanin synthesis PAP1 and PAP2, genes in the anthocyanin-specific part of flavonoid synthesis, as well as cyanidin- but not quercetin- or kaempferol-glycoside production. Conversely, lbd37, lbd38, or lbd39 mutants accumulate anthocyanins when grown in N/NO3每-sufficient conditions and show constitutive expression of anthocyanin biosynthetic genes. The LBD genes also repress many other known N-responsive genes, including key genes required for NO3每 uptake and assimilation, resulting in altered NO3每 content, nitrate reductase activity/activation, protein, amino acid, and starch levels, and N-related growth phenotypes. The results identify LBD37 and its two close homologs as novel repressors of anthocyanin biosynthesis and N availability signals in general. They also show that, besides being developmental regulators, LBD genes fulfill roles in metabolic regulation

Authors: Liming Lai and Xijin Ge
Collection: Literature

Genes (266):
AAE16, AAT1, AATP1, ABCB12, ACD6, AIR12, ANK, AOC1, AOX1D, APL3, ASPGB1, AT1G03400, AT1G03495, AT1G08050, AT1G10340, AT1G12080, AT1G13470, AT1G13750, AT1G14780, AT1G15790, AT1G16260, AT1G17310, AT1G17960, AT1G22160, AT1G22890,
AT1G23390, AT1G26290, AT1G26390, AT1G28570, AT1G29020, AT1G31550, AT1G35710, AT1G49750, AT1G53540, AT1G56710, AT1G63530, AT1G64360, AT1G64590, AT1G66880, AT1G66920, AT1G68620, AT1G70270, AT1G73530, AT1G76350, AT1G76960, AT1G78020, AT1G78410, AT2G03200, AT2G04070, AT2G17500,
AT2G21640, AT2G29070, AT2G29290, AT2G29670, AT2G30660, AT2G30670, AT2G32020, AT2G32140, AT2G32150, AT2G32160, AT2G32190, AT2G33830, AT2G33850, AT2G41730, AT2G44970, AT2G47010, AT2G47880, AT3G01190, AT3G03150, AT3G03870, AT3G04210, AT3G04320, AT3G07600, AT3G08870, AT3G10320,
AT3G11580, AT3G13130, AT3G19970, AT3G22060, AT3G23910, AT3G25790, AT3G26510, AT3G28510, AT3G28540, AT3G28580, AT3G29240, AT3G29410, AT3G44620, AT3G47090, AT3G47540, AT3G48080, AT3G48640, AT3G51330, AT3G51750, AT3G53650, AT3G57950, AT3G58830, AT3G60420, AT3G60470, AT3G62960,
AT4G04750, AT4G05590, AT4G10270, AT4G10500, AT4G11900, AT4G14090, AT4G17670, AT4G20760, AT4G22870, AT4G23610, AT4G26950, AT4G27900, AT4G28350, AT4G28570, AT4G32950, AT4G33040, AT4G33070, AT4G33666, AT4G33720, AT4G39670, AT5G02230, AT5G02420, AT5G02550, AT5G02580, AT5G03350,
AT5G10760, AT5G15120, AT5G15180, AT5G18130, AT5G22530, AT5G22555, AT5G23240, AT5G25040, AT5G26220, AT5G38910, AT5G39110, AT5G39670, AT5G42250, AT5G42830, AT5G44400, AT5G44580, AT5G45000, AT5G46960, AT5G48175, AT5G48370, AT5G48490, AT5G52390, AT5G52740, AT5G55050, AT5G57610,
AT5G59490, AT5G59530, AT5G59670, AT5G60280, AT5G60800, AT5G66815, AT5MAT, ATGLR1.2, BAM1, BCAT7, BG3, BGAL4, BGL2, BIA1, BIP3, BOR5, CA1, CA2, CDA1, CEN2, CEP1, CHI, CIPK17, CML11, CORI3,
CRK24, CRK36, CRK37, CRK4, CRK6, CRK7, CYP71A12, CYP71B24, CYP71B28, CYP71B3, CYP72A14, CYP82C2, DAR3, DFR, DIN2, DIR5, DMP1, DMR6, DREB19, DYL1, ELIP1, ERF71, ESL1, EULS3, FAR4,
FBA5, FMO1, FRK1, FTM1, FUT4, G-TMT, GDH3, GER2, GGT4, GLN1;4, HWI1, IQD24, LBD38, LBD41, LNG2, LOG1, LOG5, LOX2, LSU1, LSU2, LURP1, MGDC, NF-YA10, NIA1, NRT1.1,
PAD4, PAL4, PAP1, PAP12, PCR2, PDE337, PME61, PNP-A, PR1, PR5, PRX52, PUP1, RDR1, RLK1, SCPL27, SDR3, SDR4, SIG4, SNRK2-8, SR34, STR18, SUFE2, SWEET12, SWEET13, TAT3,
TT8, TTG2, UBC17, UF3GT, UGT73D1, UGT74E2, UMAMIT10, VSR6, WR3, WRKY38, WRKY54, WRKY59, WRKY75, XTH10, YLS9, ZIP11
